acyl-carrier-protein S-acetyltransferase (EC 2.3.1.38): catalytic mechanism

Acyl Carrier Protein S-acetyltransferase is a transferase enzyme that catalyzes the first biosynthetic pathway for fatty acid synthase. It transfers the acyl moiety to the MAT domain, which is the starting part of the synthesis. Research on this enzyme gives new insights that will be valuable for the development of specific and efficient therapeutic strategies for diabetes and related diseases.
Reference protein: Fatty acid synthase, Fasn (P19096) of Mus musculus (Mouse)
Reaction: acetyl-CoA(4-) (CHEBI:57288) + O-(pantetheine-4'-phosphoryl)serine(1-) residue (CHEBI:64479) => coenzyme A(4-) (CHEBI:57287) + O-(S-acetylpantetheine-4'-phosphoryl)serine(1-) residue (CHEBI:78446)

Catalytic residues:
- His683 (His683 in PDB 5my0 chain C): activator, proton acceptor, proton donor
- Met499 (Met499 in PDB 5my0 chain C), main-N: transition state stabiliser
- Leu582 (Leu582 in PDB 5my0 chain C), main-N: transition state stabiliser
- Ser581 (Ser581 in PDB 5my0 chain C): nucleophile, proton acceptor

Mechanism proposal 1 (rating 3 of 3): Ping-pong catalytic mechanism: [acyl-carrier-protein] S-acetyltransferase catalyses the start of the biosynthetic pathway of fatty acid synthesis. During this reversible reaction, acylation of the MAT domain is followed by the transfer of the acyl moiety from the MAT to the ACP domain. A Ser581-His683 dyad plays a central role in this catalytic mechanism while Met499 and Leu582 stabilise the intermediates of the reaction by forming an oxyanion hole.
Step 1. His683 deprotonates Serine 581 and, the catalytic serine581 attacks the labile thioester bond of the acyl-CoA substrate
Step 2. The tetrahedral intermediate breaks down and deprotonates His683, and the CoA molecule is released from the active site. Met499 and Leu582 form oxyanion hole for the stabilization of transition-states and reaction intermediates.
Step 3. His683 deprotonates the thiol group which in turn attacks the ester carbonyl of the PNS arm of ACP.
Step 4. A tetrahedral intermediate is postulated to be formed and probably subsequently resolved through the re-protonation of the catalytic serine by the conserved histidine residue. The acyl-ACP product is then released from the active site.
Chemical components: bimolecular nucleophilic addition, unimolecular elimination by the conjugate base, proton transfer, bimolecular nucleophilic substitution
References: doi:10.1002/cctc.201900548; doi:10.1021/acscatal.8b00577; Molecular basis for interactions between an acyl carrier protein and a ketosynthase. (PMID:31209348)
